# H2AB2
Type: protein
Organism: Homo sapiens
Identifier: P0C5Z0
Protein name: Histone H2A-Bbd type 2/3

Curated causal relations that act on it:
- SLBP (Histone RNA hairpin-binding protein) increases the expression of H2AB2 by translation regulation.
  Evidence (PMID 19155325; Homo sapiens, U2-OS cell): Synthesis of mature histone mRNA requires only a single processing reaction: an endonucleolytic cleavage between a conserved stem-loop and a purine-rich downstream element to form the 3' end. The stem-loop binding protein (SLBP) is required for processing, and following processing, histone mRNA is transported to the cytoplasm, where SLBP participates in translation of the histone mRNA We used radiolabeled probes generated by PCR targeting the open reading frame (ORF) to detect histones H2A, H2B, H3, H4, and H1 and used 7SK snRNA as a loading control (Fig. 2A). The abundance of histone H2A, H2B, H3, and H4 mRNAs is reduced to 37% to 70% of control levels in the SLBP knockdown cells when compared to the C2 control.